Caption: Overview of macrophage metabolic pathways, including glycolysis (1), pentose phosphate pathway (2), tricarboxylic acid (TCA) cycle (3), electron transport chain and oxidative phosphorylation (4), fatty-acid synthesis (5), and beta (fatty acid) oxidation (6).
Paper: Metabolic Modulation in Macrophage Effector Function. Ciana Diskin, et al. Front Immunol. 2018;9:270. PMC5827535, Figure 1
Pathway figure: Macrophage metabolic pathways
